SLC43A1 (Homo sapiens): relations recorded in Comparative Toxicogenomics Database
Gene-to-gene relations here were derived automatically, often by joining two papers through a shared chemical. They need not mean that one gene acts on the other.

SLC43A1 has its expression controlled by NOG [PMID 27188386].
SLC43A1 is affected by 17beta-hydroxy-17-methylestra-4,9,11-trien-3-one [PMID 17010196]; 17beta-hydroxy-5alpha-androstan-3-one [PMID 29581250]; 2,2',4,4'-Tetrabromodiphenyl ether [PMID 19095052]; 2,3,7,8-tetrachlorodibenzodioxine [PMID 15034205, 20106945, 21215274, 21632981, 25975270, 26290441 and 1 more]; Arsenic [PMID 25304211]; Arsenic Trioxide [PMID 24356939]; N(alpha)-methyl-L-tryptophan [PMID 31054353]; aflatoxin B1 [PMID 20106945, 27153756]; all-trans-retinoic acid [PMID 33167477]; belinostat [PMID 26272509]; benzo[a]pyrene [PMID 15034205, 24356939, 32234424]; bisphenol A [PMID 27685785, 32387340]; caffeine [PMID 35688186]; calcitriol [PMID 21592394]; cisplatin [PMID 27392435]; cyclophosphamide [PMID 24356939]; cyclosporin A [PMID 25562108, 27989131]; dorsomorphin [PMID 27188386]; doxorubicin [PMID 29803840]; entinostat [PMID 26272509, 27188386]; isoflavones [PMID 17374662]; methyl methanesulfonate [PMID 23649840]; methylmercury chloride [PMID 28001369]; mifepristone [PMID 17584828]; motexafin gadolinium [PMID 16357179].
SLC43A1 is affected by niclosamide [PMID 36318118]; ochratoxin A [PMID 24356939]; panobinostat [PMID 26272509, 27188386]; paracetamol [PMID 22230336]; perfluorononanoic acid [PMID 32588087]; sodium arsenite [PMID 34032870]; sunitinib [PMID 31533062]; testosterone [PMID 21592394]; trichostatin A [PMID 24935251]; tunicamycin [PMID 22378314, 29453283]; valproic acid [PMID 24383497, 26272509, 27188386, 28001369]; zinc acetate [PMID 16357179].